# Pura-Purb-Ybx1 complex
Organism: Mus musculus
Source: CORUM 5.0

Subunits:
- Pura
- Purb
- Ybx1